MNXR162626: Sarcosine oxidase tetrahydrofolate dependent

Reaction: (6R)-5,10-methylene-5,6,7,8-tetrahydrofolate + glycine + H2O2 = (6S)-5,6,7,8-tetrahydrofolate + sarcosine + O2
Mass and charge balanced.
EC numbers: 1.5.3.24 (sarcosine oxidase (5,10-methylenetetrahydrofolate-forming))

The same reaction in each source database:
- BiGG SARCOX2 (Sarcosine oxidase tetrahydrofolate dependent): Glycine + Hydrogen peroxide + 5,10-Methylenetetrahydrofolate = O2 O2 + Sarcosine C3H7NO2 + 5,6,7,8-Tetrahydrofolate
- KEGG R12967 (sarcosine,5,6,7,8-tetrahydrofolate:O2 oxidoreductase (demethylating,5,10-methylenetetrahydrofolate-forming)): Sarcosine + Tetrahydrofolate + Oxygen <=> Glycine + 5,10-Methylenetetrahydrofolate + Hydrogen peroxide
- Rhea 70455: sarcosine + (6S)-5,6,7,8-tetrahydrofolate + O2 = (6R)-5,10-methylene-5,6,7,8-tetrahydrofolate + glycine + H2O2
